Lesiczka2024 - Genome-scale Metabolic Model Midichloria mitochondrii (BioModels MODEL2404170001): Thiamine metabolism
Organism: Candidatus Midichloria mitochondrii
3 reactions and 2 genes.
The model assigns no subsystems; reactions are grouped by the KEGG pathway of their KEGG reaction, so a group may be only a fragment of its pathway.

reaction | equation | compartment | EC | gene rule | PMID
DXPS: 1-deoxy-D-xylulose 5-phosphate synthase | Glyceraldehyde 3-phosphate + H+ + Pyruvate -> CO2 + 1-deoxy-D-xylulose 5-phosphate | cytosol | 2.2.1.7 | Ir9_Mm_00502 | -
TDP: Thiamin pyrophosphatase | H2O + Thiamine diphosphate -> H+ + Phosphate + Thiamin monophosphate | cytosol | 3.6.1.-, 3.6.1.15 | - | -
TMPK: Thiamine-phosphate kinase | ATP + Thiamin monophosphate -> ADP + Thiamine diphosphate | cytosol | 2.7.4.16 | Ir9_Mm_00391 | -